Relations of Homo sapiens H3C7 in PhosphoSitePlus, through Pathway Commons

H3C7 has its phosphorylation controlled by AKT1 [PMID 19363025, 20860994, 22158034, 23186163, 24719451, 25553095 and 3 more]; AKT2 [PMID 6281254, 10856237, 10911985, 10949293, 11314006, 11441012 and 188 more]; AURKA [PMID 6281254, 10856237, 10911985, 10949293, 11314006, 11784863 and 165 more]; AURKB [PMID 6281254, 10856237, 10911985, 10949293, 11314006, 11441012 and 191 more]; AURKC [PMID 6281254, 10856237, 10911985, 10949293, 11314006, 11784863 and 165 more]; CDK8 [PMID 6281254, 10856237, 10911985, 10949293, 11314006, 11784863 and 165 more]; CHEK1 [PMID 18066052, 18243098, 19407812, 20860994, 20948546, 21357687 and 11 more]; CHUK [PMID 6281254, 10856237, 10911985, 10949293, 11314006, 11784863 and 165 more]; HASPIN [PMID 15681610, 15846065, 17084365, 17644761, 17938195, 18617507 and 14 more]; IGF1R [PMID 19783980, 21156283, 21253578, 23312004, 25553095, 26175159 and 3 more]; JAK1 [PMID 19783980, 21156283, 21253578, 23312004, 25553095, 26175159 and 3 more]; JAK2 [PMID 19783980, 21156283, 21253578, 23312004, 25553095, 26175159 and 3 more]; MAP3K20 [PMID 11441012, 12082625, 12686604, 15010460, 15681610, 15684425 and 37 more]; PAK1 [PMID 6281254, 10856237, 10911985, 10949293, 11314006, 11784863 and 165 more]; PBK [PMID 6281254, 10856237, 10911985, 10949293, 11314006, 11784863 and 165 more]; PIM1 [PMID 6281254, 10856237, 10911985, 10949293, 11314006, 11784863 and 165 more]; PKM [PMID 18066052, 18243098, 19407812, 20860994, 20948546, 21357687 and 11 more]; PKN1 [PMID 18066052, 18243098, 19407812, 20860994, 20948546, 21357687 and 11 more]; PRKCA [PMID 20190764, 20228790, 25482560, 25553095, 28784805]; PRKCB [PMID 20190764, 20228790, 25482560, 25553095, 28784805]; PRKCD [PMID 19363025, 20860994, 22158034, 23186163, 24719451, 25553095 and 3 more]; PRKCQ [PMID 6281254, 10856237, 10911985, 10949293, 11314006, 11784863 and 165 more]; ROCK1 [PMID 6281254, 10856237, 10911985, 10949293, 11314006, 11441012 and 183 more]; RPS6KA3 [PMID 6281254, 10856237, 10911985, 10949293, 11314006, 11784863 and 165 more]; RPS6KA4 [PMID 11441012, 12082625, 12686604, 15010460, 15681610, 15684425 and 37 more].
H3C7 has its phosphorylation controlled by RPS6KA5 [PMID 6281254, 10856237, 10911985, 10949293, 11314006, 11441012 and 183 more]; TGM2 [PMID 6281254, 10856237, 10911985, 10949293, 11314006, 11441012 and 183 more]; TLK1 [PMID 6281254, 10856237, 10911985, 10949293, 11314006, 11784863 and 165 more]; TRPM6 [PMID 15681610, 15846065, 17084365, 17644761, 17938195, 18617507 and 16 more]; VRK1 [PMID 6281254, 10856237, 10911985, 10949293, 11314006, 11784863 and 173 more].
H3C7 has its state changed by PKN1 [PMID 16079795, 16603238, 18066052, 18243098, 19407812, 20860994 and 13 more].